References for The African Swine Fever Virus B117L Viroporin (B117L Viroporin) Family (TC 1.A.135)

Gladue, D.P., L. Gomez-Lucas, E. Largo, L. Velazquez-Salinas, E. Ramirez-Medina, J. Torralba, M. Queralt, A. Alcaraz, J.L. Nieva, and M.V. Borca. (2023). African Swine Fever Virus Gene B117L Encodes a Small Protein Endowed with Low-pH-Dependent Membrane Permeabilizing Activity. J. Virol. e0035023. [Epub: Ahead of Print]